DYNC1H1: innate immunity interactions
Curated in InnateDB. Organism: Homo sapiens.

ADRB2 interacts with DYNC1H1 (physical association). coimmunoprecipitation, epithelial cell, embryonic kidney cell line, PMID 23798571
BMI1 interacts with DYNC1H1 (physical association). coimmunoprecipitation, epithelial cell, prostate gland, PMID 24457600; affinity chromatography technology, PMID 24457600
DYNC1H1 interacts with IKBKAP (physical association). anti tag coimmunoprecipitation, embryonic kidney cell line, PMID 18303054; affinity chromatography technology, PMID 18303054
RNF2 interacts with DYNC1H1 (physical association). anti bait coimmunoprecipitation, epithelial cell, prostate gland, PMID 24457600; affinity chromatography technology, PMID 24457600
SUZ12 interacts with DYNC1H1 (physical association). anti bait coimmunoprecipitation, epithelial cell, prostate gland, PMID 24457600; affinity chromatography technology, PMID 24457600